Pde5a (phosphodiesterase 5A, cGMP-specific)
Mus musculus, PhosphoSitePlus regulatory sites

Protein type: EC 3.1.4.35; Nucleotide Metabolism - purine; Phosphodiesterase
UniProt: Q8CG03

Modified sites with a known effect (1):
- S92 phosphorylation: GAPARKIsASEFDRP | process: cell adhesion, induced | PMID 35767715
